N1a-N1b:*-C1y:C1y-C1y
KEGG reaction class RC03400 (atom-type changes at the reaction centre, the different atoms and the matched atoms)

Substrate-product pairs
* Validamine 7-phosphate / Validoxylamine A 7'-phosphate
* dTDP-4-amino-4,6-dideoxy-D-glucose / dTDP-acarviose-7-phosphate

Reactions
* GDP-valienol + Validamine 7-phosphate <=> Validoxylamine A 7'-phosphate + GDP (R11497)
* NDP-1-epi-valienol 7-phosphate + dTDP-4-amino-4,6-dideoxy-D-glucose <=> dTDP-acarviose-7-phosphate (R11247)
* Validamine 7-phosphate + NDP-1-epi-valienol <=> Validoxylamine A 7'-phosphate + NDP (R11239)

Pathways
* Acarbose and validamycin biosynthesis (rn00525)
* Metabolic pathways (rn01100)
* Biosynthesis of secondary metabolites (rn01110)

Orthologs
* glycosyltransferase AcbS [EC:2.4.-.-] (K20430)
* validamine 7-phosphate valienyltransferase [EC:2.5.1.135] (K20436)
